RHEA:30815: beta-nicotinamide D-ribonucleotide + H2O = beta-nicotinamide D-riboside + phosphate

Left side:
- beta-nicotinamide D-ribonucleotide [NMN−]: CHEBI:14649; formula C11H14N2O8P, charge -1; SMILES NC(=O)c1ccc[n+]([C@@H]2O[C@H](COP(=O)([O-])[O-])[C@@H](O)[C@H]2O)c1
- H2O [water]: CHEBI:15377; formula H2O, charge 0; SMILES O
Right side:
- beta-nicotinamide D-riboside [N-ribosylnicotinamide]: CHEBI:15927; formula C11H15N2O5, charge 1; SMILES NC(=O)c1ccc[n+]([C@@H]2O[C@H](CO)[C@@H](O)[C@H]2O)c1
- phosphate [hydrogenphosphate]: CHEBI:43474; formula HO4P, charge -2; SMILES O=P([O-])([O-])O
Reaction SMILES (left to right): NC(=O)C1=C[N+]([C@@H]2O[C@H](COP(=O)([O-])[O-])[C@@H](O)[C@H]2O)=CC=C1.[H]O[H]>>NC(=O)C1=C[N+]([C@@H]2O[C@H](CO)[C@@H](O)[C@H]2O)=CC=C1.O=P([O-])([O-])O
Status: approved, chemically balanced.
Gene Ontology function: GO:0008253 5'-nucleotidase activity
Cross-references: Reactome R-HSA-8940074.6; EcoCyc RXN-5841; MetaCyc RXN-5841; KEGG R02323
Specific form of: a ribonucleoside 5'-phosphate + H2O = a ribonucleoside + phosphate (RHEA:12484)

Literature: PMID:21349851
